Phosphoribosylformylglycinamidine synthase (gene PFAS, UniProt O15067, HMDBP00853, locus 17p13.1); also called FGAM synthase, FGAMS, FGARAT, Formylglycinamide ribotide amidotransferase, Formylglycinamide ribotide synthetase

Organism: Homo sapiens
Type: enzyme
EC: 6.3.5.3
Location: Cytoplasm
General function: Involved in catalytic activity
Domains: AIRS (PF00586), AIRS_C (PF02769)

Reactions:
Adenosine triphosphate + N(2)-formyl-N(1)-(5-phospho-D-ribosyl)glycinamide + Glutamine + Water = ADP+Phosphate + 2-(formamido)-N(1)-(5-phospho-D-ribosyl)acetamidine + Glutamic acid (experimental data)
Adenosine triphosphate + 5'-Phosphoribosyl-N-formylglycinamide + Glutamine + Water = ADP+Phosphate + Phosphoribosylformylglycinamidine + Glutamic acid (experimental data; R04463)

Pathways:
Adenine phosphoribosyltransferase deficiency (APRT) (SMP00535); Adenosine Deaminase Deficiency (SMP00144); Adenylosuccinate Lyase Deficiency (SMP00167); AICA-Ribosiduria (SMP00168); Azathioprine Action Pathway (SMP00427); Gout or Kelley-Seegmiller Syndrome (SMP00365); IMP biosynthesis via de novo pathway; Lesch-Nyhan Syndrome (LNS) (SMP00364); Mercaptopurine Action Pathway (SMP00428); Mitochondrial DNA depletion syndrome (SMP00536); Molybdenum Cofactor Deficiency (SMP00203); Myoadenylate deaminase deficiency (SMP00537); Purine metabolism (map00230); Purine metabolism (map00230); Purine Nucleoside Phosphorylase Deficiency (SMP00210); Thioguanine Action Pathway (SMP00430); Xanthine Dehydrogenase Deficiency (Xanthinuria) (SMP00220); Xanthinuria type I (SMP00512); Xanthinuria type II (SMP00513)

Associated metabolites:
5'-Phosphoribosyl-N-formylglycinamide; Phosphoribosylformylglycinamidine; L-Glutamine (PMID 17139284, 17016423, 2347042, 3345200); L-Glutamic acid (PMID 17139284, 17016423, 2347042); Adenosine triphosphate; Water; ADP; Phosphate; Acetamidine

Gene Ontology:
Biological process: glutamine metabolic process; 'de novo' IMP biosynthetic process; purine nucleobase metabolic process
Cellular component: cytosol
Function: catalytic activity; phosphoribosylformylglycinamidine synthase activity; carbon-nitrogen ligase activity, with glutamine as amido-n-donor; ligase activity; ligase activity, forming carbon-nitrogen bonds
Molecular function: ATP binding; phosphoribosylformylglycinamidine synthase activity
Process: purine nucleotide biosynthetic process; metabolic process; nitrogen compound metabolic process; cellular nitrogen compound metabolic process; nucleobase, nucleoside, nucleotide and nucleic acid metabolic process; nucleobase, nucleoside and nucleotide metabolic process; nucleoside phosphate metabolic process; nucleotide metabolic process; purine nucleotide metabolic process; purine nucleoside monophosphate biosynthetic process; purine ribonucleoside monophosphate biosynthetic process; imp biosynthetic process; 'de novo' imp biosynthetic process

References:
PMID 15489334, PMID 19690332, PMID 17081983, PMID 16625196, PMID 10548741, PMID 9205841